Organism: Homo sapiens

Regulation collected from pathway and interaction resources:
- AR (Androgen receptor) regulates transcription of [this gene product] [HTRIdb; PMID 20610535]
- ESR1 (Estrogen receptor) induces transcription of [this gene product] [DoRothEA-A, HTRI, HTRIdb, PAZAR, DoRothEA confidence A; PMID 20034404]
- FOXP3 (Forkhead box protein P3) regulates transcription of [this gene product] [HTRIdb; PMID 20554955]
- Binding partners, no direction known: ELN [HPRD, InnateDB; PMID 10544250]; HSPG2 [HPRD, SPIKE; PMID 9733643, 16713569]; LAMC1 [BioGRID, HINT, HPRD, SPIKE; PMID 9733643, 33961781, 16189514]; SKIL [HPRD, SPIKE; PMID 15231748]

Intercellular roles and location: adhesion, ecm, extracellular, ligand, matrix adhesion, secreted, transmembrane

Target: NID2
Identifier: Q14112
Protein name: Nidogen-2